Curated chemical-gene interactions, Comparative Toxicogenomics Database (part 1 of 2)
Organism: Homo sapiens

The compound results in increased expression of mRNA:
- ANGPTL4, CGB1, CGB5, CLEC1A, CRH, CSHL1, ELOVL4, ERVMER34-1, FAM13A, FBLN1, FCMR, FHL1, GH1, GPX3, IL1B, ISL1, ISM2, MCEMP1, MS4A7, MTARC1, PCOLCE2, PDK4, PEG10, RDH10, SOWAHC, SPOCD1, TLE6, TMEM91, VLDLR (PMID 30031879)
- DDIT4, DDIT4L, EIF4EBP1, EIF4EBP2, FKBP1A, FKBP8, GSK3B, MYO1C, PPP2CA, PPP2R2B, PRKCG, PTEN, RHEB, RPS6KA1, RPS6KA2, STK11, TELO2, ULK1, ULK2, VEGFA, VEGFB (PMID 32589349)
- BMP6, CXCL8, EREG, IL1A, IL24, MET, PID1, PTGS2, SLC7A11, TNFAIP6 (PMID 32816093)
- ABCA1, CD36, CES1, NR1H3, PLIN2 (PMID 15381068)
- ABCB1, CYP2C8, UGT1A1 (PMID 31233785)
- PPARA, PPARG, SOD1 (PMID 11172467)
- HMGCR, HMGCS1 (PMID 12044893)
- NR1H2, PPARD (PMID 19201410)
- S100A8, S100A9 (PMID 28138970)
- ADIPOQ (PMID 18815186)
- CYP3A4 (PMID 12642470)
- FABP4 (PMID 15273253)
- FGF21 (PMID 21720023)
- NPHS1 (PMID 16687628)
- PCSK9 (PMID 22593575)
- SERPINE1 (PMID 21757225)

The compound results in decreased expression of mRNA:
- ACAT2, AP1S2, BCL11A, BIRC3, C1orf54, CCL3, CCL3L1, CCL3L3, CD84, CHCHD6, CHIT1, CLEC4A, CXCL8, FPR1, FSCN1, GIMAP4, GPR183, KRT6A, LILRA2, MMP7, MMP9, MUC1, NMRK2, NPPB, PLEK, PRXL2B, RGCC, RGS1, RNU1-3, RNVU1-18, RNVU1-7, S100A8, SLC25A24, SLC2A5, TAGLN (PMID 30031879)
- CDC42, HIF1A, IGF1, IKBKB, ILK, PIK3CA, PLD1, PRKCA, RPS6, SGK1 (PMID 32589349)
- ATP5F1B, TFAM (PMID 20860658)
- CYP17A1, HSD3B2 (PMID 17138841)
- ACAT1 (PMID 15381068)
- BACE1 (PMID 14586007)
- CCND1 (PMID 26643070)
- CYBA (PMID 11172467)
- TRIB3 (PMID 32929351)

The compound results in increased expression of protein:
- PPARA, PPARG, SOD1 (PMID 11172467)
- CD36, CDKN1B (PMID 26643070)
- ABCA1 (PMID 19201410)
- CYP2B6 (PMID 12642470)
- CYP3A4 (PMID 22524704)
- ITLN1 (PMID 23555749)
- PCSK9 (PMID 22593575)
- PRNP (PMID 29734669)

The compound results in decreased activity of protein:
- ABCB4, ABCC3, SLC10A1, SLCO1B1, SLCO1B3 (PMID 39023798)
- CYP17A1, HSD3B2 (PMID 15072549)
- CYP2C8, CYP3A4 (PMID 12642470)
- ABCB11 (PMID 20829430)
- BACE1 (PMID 14586007)

The compound results in decreased expression of protein:
- CCNA2, CCNB1, CCND3, CCNE1, CDK2, CDKN1A (PMID 15729575)
- APOB (PMID 16324916)
- BSG (PMID 17007354)
- CRP (PMID 28705172)

The compound results in decreased phosphorylation of protein:
- EIF4EBP1, MAPK1, MAPK3, RPS6, RPS6KB1 (PMID 26643070)

The compound results in increased activity of protein:
- PPARA, PPARG (PMID 15273253)
- DIO2 (PMID 19036883)
- PPARD (PMID 23150725)

The compound binds to protein:
- PPARA, PPARD, PPARG (PMID 11779144)
- PPARD (PMID 23843199)

The compound affects the expression of protein:
- ABCA1, CAV1 (PMID 17961437)

The compound results in decreased susceptibility to protein:
- CCL5, CXCL12 (PMID 18158351)

The compound results in decreased expression of protein mutant form:
- APP (PMID 15817521)

The compound results in decreased secretion of protein:
- MMP9 (PMID 16860414)

The compound affects the localization of protein:
- NR1I2 (PMID 31233785)

The compound results in increased stability of mRNA:
- NUCB2 (PMID 20427483)

The compound results in increased expression of mRNA alternative form:
- PPARG (PMID 20860658)

The compound results in increased phosphorylation of protein:
- RPTOR (PMID 26643070)

Interactions in context:
- the compound inhibits the reaction [TGFB1 protein results in increased expression of ACTA2 mRNA] (PMID 32613381)
- the compound inhibits the reaction [tert-Butylhydroperoxide results in increased expression of ADAM9 mRNA] (PMID 20847119)
- 2-chloro-5-nitrobenzanilide inhibits the reaction [the compound promotes the reaction [[Dexamethasone co-treated with 1-Methyl-3-isobutylxanthine co-treated with INS protein] results in increased secretion of ADIPOQ protein]] (PMID 31016361)
- octocrylene inhibits the reaction [the compound promotes the reaction [[Dexamethasone co-treated with 1-Methyl-3-isobutylxanthine co-treated with INS protein] results in increased secretion of ADIPOQ protein]] (PMID 34864131)
- the compound promotes the reaction [[Dexamethasone co-treated with 1-Methyl-3-isobutylxanthine co-treated with INS protein] results in increased expression of and results in increased secretion of ADIPOQ protein] (PMID 34864131)
- the compound promotes the reaction [[Dexamethasone co-treated with 1-Methyl-3-isobutylxanthine co-treated with INS protein] results in increased secretion of ADIPOQ protein] (PMID 31016361)
- the compound promotes the reaction [[Glucose co-treated with Dexamethasone co-treated with 1-Methyl-3-isobutylxanthine co-treated with INS1 protein] results in increased expression of ADIPOQ protein] (PMID 32407875)
- T 0070907 inhibits the reaction [the compound promotes the reaction [[Dexamethasone co-treated with 1-Methyl-3-isobutylxanthine co-treated with INS protein] results in increased secretion of ADIPOQ protein]] (PMID 31016361)
- [the compound co-treated with tert-Butylhydroperoxide] results in increased expression of ADM mRNA (PMID 20847119)
- [the compound co-treated with tert-Butylhydroperoxide] results in decreased expression of AJUBA mRNA (PMID 20847119)
- [the compound co-treated with tert-Butylhydroperoxide] results in decreased expression of AMOTL2 mRNA (PMID 20847119)
- [the compound co-treated with tert-Butylhydroperoxide] results in increased expression of ANGPTL2 mRNA (PMID 20847119)
- the compound inhibits the reaction [tert-Butylhydroperoxide results in increased expression of ANGPTL2 mRNA] (PMID 20847119)
- [the compound co-treated with tert-Butylhydroperoxide] results in increased expression of ANKRD37 mRNA (PMID 20847119)
- the compound inhibits the reaction [tert-Butylhydroperoxide results in increased expression of ANKRD37 mRNA] (PMID 20847119)
- [Ephedrine co-treated with Caffeine co-treated with the compound] results in increased expression of APOC1 protein (PMID 16324916)
- [Ephedrine co-treated with Caffeine co-treated with the compound] results in decreased expression of APOC2 protein (PMID 16324916)
- [Ephedrine co-treated with Caffeine co-treated with the compound] results in decreased expression of APOC3 protein (PMID 16324916)
- the compound inhibits the reaction [[IFNG protein co-treated with IL1B protein] results in increased metabolism of and results in increased secretion of APP protein alternative form] (PMID 14586007)
- the compound inhibits the reaction [[IFNG protein co-treated with TNF protein] results in increased metabolism of and results in increased secretion of APP protein alternative form] (PMID 14586007)
- [the compound co-treated with tert-Butylhydroperoxide] results in increased expression of ATF3 mRNA (PMID 20847119)
- the compound inhibits the reaction [[IFNG protein co-treated with TNF protein] results in increased expression of and results in increased activity of BACE1 protein] (PMID 14586007)
- 2-chloro-5-nitrobenzanilide inhibits the reaction [the compound inhibits the reaction [Tetradecanoylphorbol Acetate results in increased expression of BSG protein]] (PMID 16860414, 17055343)
- the compound inhibits the reaction [Tetradecanoylphorbol Acetate results in increased expression of BSG mRNA] (PMID 16860414)
- the compound inhibits the reaction [Tetradecanoylphorbol Acetate results in increased expression of BSG protein] (PMID 16860414, 17055343)
- [the compound co-treated with tert-Butylhydroperoxide] results in increased expression of BZW1 mRNA (PMID 20847119)
- the compound inhibits the reaction [tert-Butylhydroperoxide results in increased expression of BZW1 mRNA] (PMID 20847119)
- the compound inhibits the reaction [Arsenic Trioxide results in decreased expression of CAT protein] (PMID 38781725)
- [the compound co-treated with tert-Butylhydroperoxide] results in decreased expression of CCL2 mRNA (PMID 20847119)
- the compound inhibits the reaction [[osteum co-treated with Palmitic Acid co-treated with Glucose co-treated with INS protein co-treated with TNF protein co-treated with IL1B protein co-treated with TNF protein] results in increased secretion of CCL2 protein] (PMID 32613381)
- [the compound co-treated with tert-Butylhydroperoxide] results in decreased expression of CCN2 mRNA (PMID 20847119)
- the compound inhibits the reaction [tert-Butylhydroperoxide results in decreased expression of CCN2 mRNA] (PMID 20847119)
- the compound inhibits the reaction [[PDGFB protein binds to PDGFB protein] which results in increased expression of CCND1 protein] (PMID 26643070)
- the compound inhibits the reaction [[osteum co-treated with Palmitic Acid co-treated with Glucose co-treated with INS protein co-treated with TNF protein co-treated with IL1B protein co-treated with TNF protein] results in decreased expression of CD36 mRNA] (PMID 32613381)
- PPARG protein affects the reaction [the compound results in increased expression of CD36 protein] (PMID 26643070)
- Melatonin promotes the reaction [the compound inhibits the reaction [Indican results in increased expression of CDKN1A protein]] (PMID 29734669)
- the compound inhibits the reaction [Indican results in increased expression of CDKN1A protein] (PMID 29734669)
- the compound inhibits the reaction [[PDGFB protein binds to PDGFB protein] which results in increased expression of CDKN1A protein] (PMID 26643070)
- the compound promotes the reaction [Melatonin inhibits the reaction [Indican results in increased expression of CDKN1A protein]] (PMID 29734669)
- PRNP protein promotes the reaction [Melatonin promotes the reaction [the compound inhibits the reaction [Indican results in increased expression of CDKN1A protein]]] (PMID 29734669)
- PRNP protein promotes the reaction [the compound promotes the reaction [Melatonin inhibits the reaction [Indican results in increased expression of CDKN1A protein]]] (PMID 29734669)
- the compound inhibits the reaction [[PDGFB protein binds to PDGFB protein] which results in increased degradation of CDKN1B protein] (PMID 26643070)
- PRKAA1 protein affects the reaction [the compound results in increased expression of CDKN1B protein] (PMID 26643070)
- [the compound co-treated with tert-Butylhydroperoxide] results in increased expression of CDKN1C mRNA (PMID 20847119)
- [Metformin co-treated with the compound] results in decreased expression of CHUK mRNA (PMID 32589349)
- [the compound co-treated with tert-Butylhydroperoxide] results in decreased expression of COG8 mRNA (PMID 20847119)
- the compound affects the reaction [[osteum co-treated with Palmitic Acid co-treated with Glucose co-treated with INS protein co-treated with TNF protein co-treated with IL1B protein co-treated with TNF protein] affects the expression of CPT1A mRNA] (PMID 32613381)
- [the compound co-treated with tert-Butylhydroperoxide] results in increased expression of CRYAB mRNA (PMID 20847119)
- the compound inhibits the reaction [tert-Butylhydroperoxide results in increased expression of CRYAB mRNA] (PMID 20847119)
- [the compound co-treated with tert-Butylhydroperoxide] results in increased expression of CTNNB1 mRNA (PMID 20847119)
- the compound inhibits the reaction [CXCL12 protein affects the localization of ICAM3 protein] (PMID 18158351)
- the compound inhibits the reaction [[osteum co-treated with Palmitic Acid co-treated with Glucose co-treated with INS protein co-treated with TNF protein co-treated with IL1B protein co-treated with TNF protein] results in increased secretion of CXCL5 protein] (PMID 32613381)
- [the compound co-treated with tert-Butylhydroperoxide] results in increased expression of CXCR4 mRNA (PMID 20847119)
- the compound inhibits the reaction [2-(2-amino-3-methoxyphenyl)-4H-1-benzopyran-4-one results in increased activity of CYP17A1 protein] (PMID 17138841)
- the compound inhibits the reaction [2-(2-amino-3-methoxyphenyl)-4H-1-benzopyran-4-one results in increased expression of CYP17A1 mRNA] (PMID 17138841)
- CYP2C8 protein affects the metabolism of the compound (PMID 15900286)
- Gemfibrozil inhibits the reaction [CYP2C8 protein affects the metabolism of the compound] (PMID 15900286)
- CYP3A4 protein affects the metabolism of the compound (PMID 15900286)
- the compound results in increased expression of and results in increased activity of CYP3A4 protein (PMID 12642470)
- [the compound results in increased expression of CYP3A4 protein] which results in decreased abundance of Ethinyl Estradiol (PMID 22524704)
- [the compound results in increased expression of CYP3A4 protein] which results in decreased abundance of Midazolam (PMID 22524704)
- [Metformin co-treated with the compound] results in increased expression of DDIT4 mRNA (PMID 32589349)
- [Metformin co-treated with the compound] results in increased expression of DDIT4L mRNA (PMID 32589349)
- [the compound co-treated with tert-Butylhydroperoxide] results in increased expression of DEPP1 mRNA (PMID 20847119)
- the compound inhibits the reaction [tert-Butylhydroperoxide results in increased expression of DEPP1 mRNA] (PMID 20847119)
- [Metformin co-treated with the compound] results in decreased expression of DEPTOR mRNA (PMID 32589349)
- PPARG protein promotes the reaction [the compound results in increased activity of DIO2 protein] (PMID 19036883)
- the compound inhibits the reaction [tert-Butylhydroperoxide results in increased expression of DLG1 mRNA] (PMID 20847119)
- [the compound co-treated with tert-Butylhydroperoxide] results in decreased expression of DNAAF2 mRNA (PMID 20847119)
- the compound inhibits the reaction [tert-Butylhydroperoxide results in decreased expression of DNAAF2 mRNA] (PMID 20847119)
- [the compound co-treated with tert-Butylhydroperoxide] results in increased expression of DUSP10 mRNA (PMID 20847119)
- [Metformin co-treated with the compound] results in decreased expression of EIF4E mRNA (PMID 32589349)
- the compound inhibits the reaction [[PDGFB protein binds to PDGFB protein] which results in increased expression of EIF4EBP1 protein] (PMID 26643070)
- the compound inhibits the reaction [tert-Butylhydroperoxide results in increased expression of ERBIN mRNA] (PMID 20847119)
- [the compound co-treated with Tretinoin] results in increased expression of FABP4 mRNA (PMID 16573735)
- [the compound co-treated with tert-Butylhydroperoxide] results in increased expression of FAM210A mRNA (PMID 20847119)
- [the compound co-treated with tert-Butylhydroperoxide] results in decreased expression of FJX1 mRNA (PMID 20847119)
- [the compound co-treated with tert-Butylhydroperoxide] results in increased expression of GEM mRNA (PMID 20847119)
- [the compound co-treated with tert-Butylhydroperoxide] results in decreased expression of GEMIN4 mRNA (PMID 20847119)
- [Metformin co-treated with the compound] results in decreased expression of HIF1A mRNA (PMID 32589349)
- [the compound co-treated with tert-Butylhydroperoxide] results in increased expression of HILPDA mRNA (PMID 20847119)
- the compound inhibits the reaction [tert-Butylhydroperoxide results in increased expression of HILPDA mRNA] (PMID 20847119)
- the compound inhibits the reaction [1-Methyl-4-phenylpyridinium results in decreased expression of HMOX1 mRNA] (PMID 30965670)
- the compound inhibits the reaction [1-Methyl-4-phenylpyridinium results in increased expression of HMOX1 mRNA] (PMID 30965670)
- [the compound co-treated with tert-Butylhydroperoxide] results in increased expression of HNRNPDL mRNA (PMID 20847119)
- the compound inhibits the reaction [tert-Butylhydroperoxide results in increased expression of HNRNPDL mRNA] (PMID 20847119)
- [the compound co-treated with NAD] binds to HPGD protein (PMID 25526675)
- [the compound co-treated with tert-Butylhydroperoxide] results in increased expression of HSPA1L mRNA (PMID 20847119)
- the compound inhibits the reaction [tert-Butylhydroperoxide results in increased expression of HSPA1L mRNA] (PMID 20847119)
- [the compound co-treated with tert-Butylhydroperoxide] results in increased expression of ID2 mRNA (PMID 20847119)
- the compound inhibits the reaction [tert-Butylhydroperoxide results in increased expression of ID2 mRNA] (PMID 20847119)
- [Metformin co-treated with the compound] results in decreased expression of IGF1 mRNA (PMID 32589349)
- the compound affects the reaction [[osteum co-treated with Palmitic Acid co-treated with Glucose co-treated with INS protein co-treated with TNF protein co-treated with IL1B protein co-treated with TNF protein] affects the expression of SCD mRNA] (PMID 32613381)
- [Dexamethasone co-treated with INS protein co-treated with the compound] results in increased expression of PPARG protein (PMID 17290005)
- the compound promotes the reaction [[Dexamethasone co-treated with 1-Methyl-3-isobutylxanthine co-treated with INS protein] results in decreased secretion of TNFRSF11B protein] (PMID 31016361)
- the compound inhibits the reaction [tert-Butylhydroperoxide results in increased expression of ITGAV mRNA] (PMID 20847119)
- [the compound co-treated with tert-Butylhydroperoxide] results in increased expression of KLF2 mRNA (PMID 20847119)
- the compound inhibits the reaction [tert-Butylhydroperoxide results in increased expression of KLF2 mRNA] (PMID 20847119)
- [the compound co-treated with tert-Butylhydroperoxide] results in increased expression of LITAF mRNA (PMID 20847119)
- the compound inhibits the reaction [tert-Butylhydroperoxide results in increased expression of LITAF mRNA] (PMID 20847119)
- the compound binds to and results in decreased activity of MAOB protein (PMID 22282722)
- [PDGFB protein binds to PDGFB protein] inhibits the reaction [the compound results in decreased phosphorylation of MAPK1 protein] (PMID 26643070)
- [PDGFB protein binds to PDGFB protein] inhibits the reaction [the compound results in decreased phosphorylation of MAPK3 protein] (PMID 26643070)
- [the compound co-treated with tert-Butylhydroperoxide] results in decreased expression of MB21D2 mRNA (PMID 20847119)
- 2-chloro-5-nitrobenzanilide inhibits the reaction [the compound inhibits the reaction [Tetradecanoylphorbol Acetate results in increased activity of MMP9 protein]] (PMID 17055343)
- the compound inhibits the reaction [Tetradecanoylphorbol Acetate results in increased activity of MMP9 protein] (PMID 17055343)
- [Metformin co-treated with the compound] results in decreased expression of MTOR mRNA (PMID 32589349)

Compound: Pioglitazone (MeSH D000077205)
